Transcription factor: Pou2f1 (POU domain, class 2, transcription factor 1)
Species: Mus musculus
Database: TRRUST v2
Content: regulatory links found by sentence-based text mining and checked by hand

Activated targets (9):
- Btk (Bruton agammaglobulinemia tyrosine kinase): PMID 16582106
- Csn2 (casein beta): PMID 16965262, 17285328, 15798204, 19266165
- Fam89b (family with sequence similarity 89, member B): PMID 15024090, 19463811, 7499253
- Gnrh1 (gonadotropin releasing hormone 1): PMID 7565769, 10553688, 10674395
- Il2 (interleukin 2): PMID 1683003, 7989759
- Il5 (interleukin 5): PMID 11509003
- Mad2l1 (MAD2 mitotic arrest deficient-like 1): PMID 15563594
- Nos2 (nitric oxide synthase 2, inducible): PMID 11134960, 15457469
- Thrb (thyroid hormone receptor beta): PMID 9220031

Repressed targets (1):
- Gadd45a (growth arrest and DNA-damage-inducible 45 alpha): PMID 23580612

Targets reported both ways (1):
- Cdx2 (caudal type homeobox 2): PMID 20876643, 20637099

Targets, direction not stated (9):
- Aldh3a1 (aldehyde dehydrogenase family 3, subfamily A1): PMID 18436815
- Atp11c (ATPase, class VI, type 11C): PMID 14762167
- Cd79a (CD79A antigen (immunoglobulin-associated alpha)): PMID 11000405
- Cd79b (CD79B antigen): PMID 10679093, 11000405
- Ifng (interferon gamma): PMID 8982782
- Il4 (interleukin 4): PMID 7989759
- Irf3 (interferon regulatory factor 3): PMID 25103253
- Lpl (lipoprotein lipase): PMID 7642649
- Myh4 (myosin, heavy polypeptide 4, skeletal muscle): PMID 9614136
